ABSCISSION_ZONE
Arabidopsis thaliana, PlantGSEA

PO:0000146 abscission zone

Collection: other

Genes (24):
- BOP2 (Ankyrin repeat family protein / BTB/POZ domain-containing protein)
- GATL10 (galacturonosyltransferase-like 10)
- IQD27 (IQ-domain 27)
- AT2G28680 (RmlC-like cupins superfamily protein)
- CLE22 (CLAVATA3/ESR-RELATED 22)
- PGAZAT (polygalacturonase ADPG2-like protein)
- SUP (C2H2 and C2HC zinc fingers superfamily protein)
- ADPG1 (Pectin lyase-like superfamily protein)
- CLE12 (CLAVATA3/ESR-RELATED 12)
- CLE10 (CLAVATA3/ESR-RELATED 10)
- CHAL (allergen-like protein)
- AT1G48800 (Terpenoid cyclases/Protein prenyltransferases superfamily protein)
- GATL7 (galacturonosyltransferase-like 7)
- TSD2 (S-adenosyl-L-methionine-dependent methyltransferases superfamily protein)
- PARVUS (Nucleotide-diphospho-sugar transferases superfamily protein)
- CLE16 (CLAVATA3/ESR-RELATED 16)
- CLE13 (CLAVATA3/ESR-RELATED 13)
- RR5 (response regulator 5)
- FBD1 (FBD-associated F-box protein)
- CLE26 (CLAVATA3/ESR-RELATED 26)
- QRT2 (Pectin lyase-like superfamily protein)
- AT1G17310 (MADS-box transcription factor family protein)
- AT5G28470 (Major facilitator superfamily protein)
- BOP1 (Ankyrin repeat family protein / BTB/POZ domain-containing protein)
